Methane (cpd01024) in ModelSEED biochemistry

formula CH4, charge 0, mass 16.0; SMILES C; InChIKey VNWKTOKETHGBQD-UHFFFAOYSA-N

Synonyms: CH4; Methan; marsh gas; metano; methyl hydride; tetrahydridocarbon

KEGG C01438; MetaCyc CH4; ChEBI 16183; BiGG ch4

Formed in:
- Methyl CoM + HTP <=> Methane + CoM-S-S-CoB (rxn03127, EC 2.8.4.1)
- Methane [outside] <=> Methane [inside] (rxn10471)
- Methyl CoM + HTP <=> Methane + heterodisulfide (rxn10569)
- S-Adenosyl-L-methionine + H+ + PRPn <=> L-Methionine + Methane + 5'-Deoxyadenosine + 5-phospho-alpha-D-ribosyl 1,2-cyclic phosphate (rxn26459)
- PRPn <=> Methane + 5-phospho-alpha-D-ribosyl 1,2-cyclic phosphate (rxn40081, EC 4.7.1.1)
- S-Adenosyl-L-methionine + PRPn + Donor-H2 <=> L-Methionine + H+ + Methane + 5'-Deoxyadenosine + Acceptor + 5-phospho-alpha-D-ribosyl 1,2-cyclic phosphate (rxn43120)
- Methyl chloride + Donor-H2 <=> H+ + Cl- + Methane + Acceptor (rxn47553)
- S-Adenosyl-L-methionine + H+ + PRPn + Donor-H2 <=> L-Methionine + Methane + 5'-Deoxyadenosine + 5-phospho-alpha-D-ribosyl 1,2-cyclic phosphate + Sulfur-Acceptors (rxn50300)
Consumed in:
- NADH + O2 + H+ + Methane => H2O + NAD + Methanol (rxn00843, EC 1.14.13.25)
- NADPH + O2 + H+ + Methane => H2O + NADP + Methanol (rxn00844, EC 1.14.13.25)
- O2 + Methane + MPTP => H+ + Methanol + 1-Methyl-4-phenyl-1,2,3,6-tetrahydropyridine N-oxide (rxn03117, EC 1.14.13.8)
- Methane + Rifamycin W-hemiacetal => Rifamycin W (rxn04799)
- Hg2+ + Methane => H+ + Methylmercury (rxn16180, EC 4.99.1.2)
- O2 + Methane + p-Hydroquinone <=> H2O + Methanol + C15602 (rxn16360, EC 1.14.18.3)
- O2 + H+ + Methane + NADH-P-OR-NOP <=> H2O + Methanol + NAD-P-OR-NOP (rxn20189, EC 1.14.13.25)
- O2 + Methane + Reduced-Quinones <=> H2O + Methanol + Quinones (rxn22537, EC 1.14.18.3)
- Cl- + Methane => H+ + Methyl chloride (rxn24905)
- O2 + Methane + Phytonadiol => H2O + Methanol + Vitamin K1 (rxn37113, EC 1.14.18.3)
- O2 + H+ + Quinol + Methane => H2O + Methanol + p-Benzosemiquinone (rxn37114, EC 1.14.18.3)
- O2 + Methane + 2-Demethylmenaquinol 8 => H2O + Methanol + 2-Demethylmenaquinone 8 (rxn37115, EC 1.14.18.3)
- O2 + Methane + 3-phytyl-1,4-naphtoquinol => H2O + Methanol + Demethylphylloquinone (rxn37116, EC 1.14.18.3)
- O2 + Methane + Ubiquinol-8 => H2O + Methanol + Ubiquinone-8 (rxn37117, EC 1.14.18.3)
- O2 + Methane + ubiquinol(9) => H2O + Methanol + Ubiquinone-9 (rxn37118, EC 1.14.18.3)
- O2 + Methane + ubiquinol(10) => H2O + Methanol + Ubidecarenone (rxn37119, EC 1.14.18.3)
- O2 + Methane + ETR-Quinols <=> H2O + Methanol + ETR-Quinones (rxn46170)
- O2 + Methane + a quinol <=> H2O + Methanol + a_quinone (rxn49951)